GRB2: innate immunity interactions
Curated in InnateDB. Organism: Homo sapiens.

- ADAM15 interacts with GRB2 (physical association). filter binding, PMID 16374509; pull down, PMID 11741929; pull down, epithelial cell, breast adenocarcinoma cell line, PMID 18296648; affinity chromatography technology, PMID 11741929; affinity chromatography technology, PMID 18296648
- AES interacts with GRB2 (physical association). two hybrid, PMID 25416956
- APP interacts with GRB2 (physical association). coimmunoprecipitation, epithelial cell, neuroblastoma cell line, PMID 15341520; pull down, fibroblast, embryonic fibroblast cell line, PMID 17314098; anti bait coimmunoprecipitation, epithelial cell, brain cancer cell line, PMID 17314098; fluorescent resonance energy transfer, epithelial cell, brain cancer cell line, PMID 17314098; anti bait coimmunoprecipitation, PMID 12485888
- AXL physically interacts with GRB2 (physical interaction). two hybrid, PMID 12470648; far western blotting, PMID 9178760
- CAT interacts with GRB2 (physical association). anti bait coimmunoprecipitation, epithelial cell, cervical cancer cell line, PMID 15182856
- CAT physically interacts with GRB2 (physical interaction). far western blotting, PMID 15182856
- CD22 interacts with GRB2 (physical association; GRB2 dna). anti bait coimmunoprecipitation, B cell, B-lymphoblastoid cell line, PMID 11551923; affinity chromatography technology, PMID 11551923; affinity chromatography technology, PMID 10748054
- CD300LB interacts with GRB2 (physical association). protein tri hybrid, PMID 16920917
- CD300LB interacts with GRB2 (physical association; GRB2 dna). anti bait coimmunoprecipitation, PMID 16920917
- CDKN1B physically interacts with GRB2 (physical interaction). isothermal titration calorimetry, PMID 19523899; pull down, PMID 11278754
- Complex of 10 interactors (physical association). anti tag coimmunoprecipitation, epithelial cell, embryonic kidney cell line, PMID 21903422
- Complex of 3 interactors (physical association; GRB2 dna). anti bait coimmunoprecipitation, B cell, B-lymphocyte cell line, PMID 11551923
- EGFR interacts with GRB2 (physical association). anti bait coimmunoprecipitation, PMID 8887653; anti bait coimmunoprecipitation, PMID 7527043; pull down, PMID 16729043; anti bait coimmunoprecipitation, PMID 7518560; biochemical, PMID 1322798; coimmunoprecipitation, epithelial cell, carcinoma cell line, PMID 16799092; pull down, epithelial cell, carcinoma cell line, PMID 16799092; affinity chromatography technology, PMID 1322798; affinity chromatography technology, PMID 16729043; affinity chromatography technology, PMID 10026169; affinity chromatography technology, PMID 17242169; affinity chromatography technology, PMID 17971399; affinity chromatography technology, PMID 11960376; affinity chromatography technology, PMID 10085134; affinity chromatography technology, PMID 12577067; affinity chromatography technology, PMID 19531499; affinity chromatography technology, PMID 21596750; affinity chromatography technology, PMID 20124286; affinity chromatography technology, PMID 7527043; affinity chromatography technology, PMID 9050991; affinity chromatography technology, PMID 11408594; affinity chromatography technology, PMID 10595738; affinity chromatography technology, PMID 7592693; affinity chromatography technology, PMID 19289468; affinity chromatography technology, PMID 9416834; affinity chromatography technology, PMID 18271526; affinity chromatography technology, PMID 19836242; affinity chromatography technology, PMID 9886492; affinity chromatography technology, PMID 11370743; affinity chromatography technology, PMID 8662998; affinity chromatography technology, PMID 21706016; coimmunoprecipitation, PMID 9020117; anti bait coimmunoprecipitation, PMID 23799367; ubiquitin reconstruction, PMID 24658140; affinity chromatography technology, PMID 23799367; affinity chromatography technology, PMID 23956138; affinity chromatography technology, PMID 7506413; affinity chromatography technology, PMID 16799092; affinity chromatography technology, PMID 24797263
- EGR1 interacts with GRB2 (physical association; GRB2 dna). chromatin immunoprecipitation array, monocyte, peripheral blood, PMID 19374776
- EPOR interacts with GRB2 (physical association). pull down, acute megakaryocytic leukemia cell line, PMID 8647802; affinity chromatography technology, PMID 9129019
- ERRFI1 interacts with GRB2 (physical association). affinity chromatography technology, PMID 21706016; coimmunoprecipitation, epithelial cell, embryonic kidney cell line, PMID 21988832; affinity chromatography technology, PMID 21988832
- GAB1 interacts with GRB2 (physical association). anti tag coimmunoprecipitation, PMID 10913131; pull down, PMID 10913131; far western blotting, PMID 10913131; coimmunoprecipitation, lymphocyte, acute lymphoblastic leukemia cell line, PMID 11027663; affinity chromatography technology, PMID 8596638; affinity chromatography technology, PMID 11960376; affinity chromatography technology, PMID 11314042; affinity chromatography technology, PMID 19380743; affinity chromatography technology, PMID 9242692; affinity chromatography technology, PMID 9804835; affinity chromatography technology, PMID 21706016
- GAB1 physically interacts with GRB2 (physical interaction). unspecified method, PMID 8596638; isothermal titration calorimetry, PMID 20005866; peptide array, PMID 19523899; isothermal titration calorimetry, PMID 19523899; two hybrid, PMID 20936779; pull down, PMID 8596638; far western blotting, PMID 8596638; two hybrid, PMID 11314042; pull down, PMID 11314042; isothermal titration calorimetry, PMID 22536782
- GAB2 interacts with GRB2 (physical association). pull down, PMID 10913131; coimmunoprecipitation, epithelial cell, breast adenocarcinoma cell line, PMID 11782427; coimmunoprecipitation, lymphocyte, acute lymphoblastic leukemia cell line, PMID 11027663; affinity chromatography technology, PMID 11782427; affinity chromatography technology, PMID 15143164; affinity chromatography technology, PMID 10391903; affinity chromatography technology, PMID 19380743; affinity chromatography technology, PMID 21706016
- GAB2 physically interacts with GRB2 (physical interaction). x-ray crystallography, PMID 19523899; two hybrid, PMID 20936779; pull down, PMID 10391903; peptide array, PMID 19523899; isothermal titration calorimetry, PMID 19523899
- GRB2 interacts with ABL1 (physical association). affinity chromatography technology, PMID 9407116; anti bait coimmunoprecipitation, lymphocyte, chronic myeloid leukemia cell line, PMID 8647802; affinity chromatography technology, PMID 19380743; affinity chromatography technology, PMID 19823681; affinity chromatography technology, PMID 16955467; affinity chromatography technology, PMID 23950177
- GRB2 interacts with FGFR2 (physical association). pull down, epithelial cell, embryonic kidney cell line, PMID 19735729; pull down, PMID 24440983
- GRB2 interacts with Fgfr2 (physical association). pull down, fibroblast, embryonic fibroblast cell line, PMID 19735729
- GRB2 interacts with IL6ST (physical association). anti bait coimmunoprecipitation, B cell, plasmacytoma cell line, PMID 9013873; pull down, B cell, plasmacytoma cell line, PMID 9013873; affinity chromatography technology, PMID 9013873
- GRB2 interacts with IRS4 (physical association). coimmunoprecipitation, epithelial cell, embryonic fibroblast cell line, PMID 15316024; affinity chromatography technology, PMID 9553137; affinity chromatography technology, PMID 21706016
- GRB2 interacts with KIT (physical association). coimmunoprecipitation, PMID 8950973; pull down, PMID 7523381; far western blotting, PMID 7523381; affinity chromatography technology, PMID 17904548; pull down, acute megakaryocytic leukemia cell line, PMID 8647802; affinity chromatography technology, PMID 17452978
- GRB2 interacts with LY9 (physical association). protein tri hybrid, PMID 15879090; pull down, fibroblast, kidney, PMID 15879090; coimmunoprecipitation, T cell, T-lymphocyte cell line, PMID 15879090
- GRB2 interacts with PNRC1 (physical association). anti bait coimmunoprecipitation, epithelial cell, breast adenocarcinoma cell line, PMID 15122321
- GRB2 interacts with PTK2 (physical association). coimmunoprecipitation, platelet, blood platelet, PMID 10749687; affinity chromatography technology, PMID 12558988; affinity chromatography technology, PMID 10806474; two hybrid, PMID 21900206
- GRB2 interacts with PTK2B (physical association). coimmunoprecipitation, platelet, blood platelet, PMID 10749687; affinity chromatography technology, PMID 10329689; affinity chromatography technology, PMID 19380485
- GRB2 interacts with PTPN11 (physical association). pull down, B cell, plasmacytoma cell line, PMID 8978300; coimmunoprecipitation, B cell, plasmacytoma cell line, PMID 8978300; affinity chromatography technology, PMID 10212213; affinity chromatography technology, PMID 9632781; affinity chromatography technology, PMID 10080542; affinity chromatography technology, PMID 8702859; affinity chromatography technology, PMID 8041791; affinity chromatography technology, PMID 10747947; coimmunoprecipitation, endothelial cell, umbilical vein endothelial cell line, PMID 11602579; affinity chromatography technology, PMID 9361008; affinity chromatography technology, PMID 19380743; affinity chromatography technology, PMID 21706016; affinity chromatography technology, PMID 12577067
- GRB2 interacts with PTPN6 (physical association). two hybrid, PMID 11171044; two hybrid, PMID 11328818; affinity chromatography technology, PMID 11964172; affinity chromatography technology, PMID 8632004; affinity chromatography technology, PMID 10747947
- GRB2 interacts with SELL (physical association). affinity chromatography technology, PMID 8986819; coimmunoprecipitation, T cell, PMID 8986819
- GRB2 interacts with SHC1 (physical association). anti tag coimmunoprecipitation, PMID 15688026; pull down, PMID 15688026; anti tag coimmunoprecipitation, PMID 9544989; coimmunoprecipitation, epithelial cell, breast adenocarcinoma cell line, PMID 11782427; coimmunoprecipitation, epithelial cell, embryonic kidney cell line, PMID 16436051; coimmunoprecipitation, epithelial cell, neuroblastoma cell line, PMID 15341520; coimmunoprecipitation, platelet, blood platelet, PMID 10749687; coimmunoprecipitation, B cell, Burkitt lymphoma cell line, PMID 7717978; anti bait coimmunoprecipitation, epithelial cell, embryonic kidney cell line, PMID 11997181; affinity chromatography technology, PMID 10570290; affinity chromatography technology, PMID 11505033; affinity chromatography technology, PMID 8294403; affinity chromatography technology, PMID 10477741; affinity chromatography technology, PMID 9045692; affinity chromatography technology, PMID 8195171; affinity chromatography technology, PMID 10080542; affinity chromatography technology, PMID 12441060; affinity chromatography technology, PMID 11302736; affinity chromatography technology, PMID 11964172; affinity chromatography technology, PMID 7514169; affinity chromatography technology, PMID 8112292; affinity chromatography technology, PMID 12577067; affinity chromatography technology, PMID 8491186; affinity chromatography technology, PMID 8662733; affinity chromatography technology, PMID 8647288; affinity chromatography technology, PMID 9083103; affinity chromatography technology, PMID 9927207; coimmunoprecipitation, PMID 12485888; affinity chromatography technology, PMID 10049786; affinity chromatography technology, PMID 19380743; affinity chromatography technology, PMID 8621719; affinity chromatography technology, PMID 9541596; affinity chromatography technology, PMID 8950973; affinity chromatography technology, PMID 9129019; affinity chromatography technology, PMID 9434624; affinity chromatography technology, PMID 9886492; affinity chromatography technology, PMID 21706016; affinity chromatography technology, PMID 8662998; anti bait coimmunoprecipitation, PMID 23178716
- GRB2 interacts with SOS1 (physical association). two hybrid, PMID 7629138; anti tag coimmunoprecipitation, PMID 7629138; two hybrid, PMID 9447984; affinity chromatography technology, PMID 9344843; affinity chromatography technology, PMID 10319320; affinity chromatography technology, PMID 8810325; affinity chromatography technology, PMID 11964172; affinity chromatography technology, PMID 10716926; affinity chromatography technology, PMID 10477741; affinity chromatography technology, PMID 7629168; affinity chromatography technology, PMID 10570290; affinity chromatography technology, PMID 7514169; affinity chromatography technology, PMID 11960376; affinity chromatography technology, PMID 8112292; affinity chromatography technology, PMID 12577067; affinity chromatography technology, PMID 11997436; affinity chromatography technology, PMID 8479541; affinity chromatography technology, PMID 8695800; anti bait coimmunoprecipitation, PMID 7642581; anti bait coimmunoprecipitation, erythroblast, erythroleukemia cell line, PMID 8647802; affinity chromatography technology, PMID 19380743; affinity chromatography technology, PMID 8943292; affinity chromatography technology, PMID 9716598; affinity chromatography technology, PMID 10025673; affinity chromatography technology, PMID 21706016; affinity chromatography technology, PMID 16893902; anti bait coimmunoprecipitation, PMID 16520382
- GRB2 interacts with SPRY2 (physical association). anti tag coimmunoprecipitation, PMID 16893902; anti bait coimmunoprecipitation, epithelial cell, embryonic kidney cell line, PMID 16339969; affinity chromatography technology, PMID 17974561; affinity chromatography technology, PMID 17255109; affinity chromatography technology, PMID 15004239; affinity chromatography technology, PMID 16893902
- GRB2 interacts with SPRY3 (physical association). anti bait coimmunoprecipitation, epithelial cell, embryonic kidney cell line, PMID 16339969
- GRB2 interacts with Shc1 (physical association). genetic interference, PMID 8491186; genetic interference, PMID 8051109; coimmunoprecipitation, PMID 7535773; pull down, mast cell, bone marrow, PMID 7717978; affinity chromatography technology, PMID 10202139
- GRB2 interacts with Spry1 (physical association). anti bait coimmunoprecipitation, epithelial cell, embryonic kidney cell line, PMID 16339969; pull down, epithelial cell, embryonic kidney cell line, PMID 16339969
- GRB2 interacts with Spry4 (physical association). anti bait coimmunoprecipitation, epithelial cell, embryonic kidney cell line, PMID 16339969
- GRB2 interacts with Stambp (physical association). anti tag coimmunoprecipitation, epithelial cell, cervical cancer cell line, PMID 20159979
- GRB2 interacts with VAV1 (physical association). anti bait coimmunoprecipitation, B cell, plasmacytoma cell line, PMID 9013873; affinity chromatography technology, PMID 7809090; affinity chromatography technology, PMID 9013873; affinity chromatography technology, PMID 8900182
- GRB2 physically interacts with FGFR2 (physical interaction). isothermal titration calorimetry, PMID 19735729
- GRB2 physically interacts with PIK3R1 (physical interaction). gst pull down, PMID 7737969; two hybrid, PMID 20936779; pull down, PMID 7759531; pull down, PMID 7737969; two hybrid, PMID 7759531; coimmunoprecipitation, PMID 8662998
- GRB2 physically interacts with Shc1 (physical interaction). gst pull down, B cell, Burkitt lymphoma cell line, PMID 9199344
- IL7R interacts with GRB2 (physical association). anti bait coimmunoprecipitation, CD4-positive helper T cell, PMID 20167604
- LAT2 physically interacts with GRB2 (physical interaction; LAT2 as Adaptor Protein). anti tag coimmunoprecipitation, monocyte, histiocytic lymphoma cell, PMID 17277102
- MERTK interacts with GRB2 (physical association). two hybrid, PMID 12920122
- PLCG2 physically interacts with GRB2 (physical interaction). gst pull down, platelet, blood, PMID 10469124
- PRKAB1 interacts with GRB2 (physical association). anti bait coimmunoprecipitation, hepatocyte, hepatoma cell line, PMID 17849173; affinity chromatography technology, PMID 18624398
- PSEN1 interacts with GRB2 (physical association). anti bait coimmunoprecipitation, epithelial cell, brain cancer cell line, PMID 17314098
- SHC1 physically interacts with GRB2 (physical interaction). coimmunoprecipitation, B cell, Burkitt lymphoma cell line, PMID 9199344; coimmunoprecipitation, T cell, peripheral blood, PMID 10961885; affinity chromatography technology, PMID 7515480; unspecified method, PMID 8479540; surface plasmon resonance, PMID 8940013; pull down, PMID 15812354; pull down, PMID 7524086; pull down, PMID 9126968; pull down, PMID 8662733; pull down, PMID 7537740; pull down, PMID 8950973; unspecified method, PMID 12898421; unspecified method, PMID 22974441; pull down, PMID 11792427; competition binding, PMID 8084588; coimmunoprecipitation, PMID 15688026; coimmunoprecipitation, PMID 9148935
- SOS1 physically interacts with GRB2 (physical interaction). coimmunoprecipitation, B cell, Burkitt lymphoma cell line, PMID 9199344; nuclear magnetic resonance, PMID 7773779; isothermal titration calorimetry, PMID 7527391; surface plasmon resonance, PMID 7527391; isothermal titration calorimetry, PMID 19323566; isothermal titration calorimetry, PMID 20005866; isothermal titration calorimetry, PMID 18778683; pull down, PMID 7510700; far western blotting, PMID 9009162; two hybrid, PMID 10207103; pull down, PMID 8810325; pull down, PMID 7664271; pull down, PMID 9872323; pull down, PMID 8188688; pull down, PMID 11997436; coimmunoprecipitation, PMID 8112292; pull down, PMID 16906159; two hybrid, PMID 21988832; two hybrid, PMID 7862111; coimmunoprecipitation, PMID 9374537
- SOS2 physically interacts with GRB2 (physical interaction). coimmunoprecipitation, B cell, Burkitt lymphoma cell line, PMID 9199344; two hybrid, PMID 20936779; two hybrid, PMID 7629138; two hybrid, PMID 21988832
- TGFBR2 interacts with GRB2 (physical association). coimmunoprecipitation, epithelial cell, mammary gland, PMID 18174260
- WAS physically interacts with GRB2 (physical interaction). gst pull down, platelet, blood, PMID 10590061; pull down, PMID 8805332; pull down, PMID 9307968